MNXR185443: reaction in the MetaNetX namespace

Reaction: demethylspheroidene (MNXM1371488) + 4 H(+) (MNXM1) + 4 Reduced-ferredoxins (MNXM681091) + 2 O2 (MNXM735438) = demethylspheroidenone (MNXM17205) + 4 Oxidized-ferredoxins (MNXM588581) + 3 H2O (WATER)
Mass and charge balanced.
Compounds:
- demethylspheroidene (MNXM1371488; chebi:62505), C40H58O, charge 0, SMILES CC(C)=CCC/C(C)=C/CC/C(C)=C/C=C/C(C)=C/C=C/C=C(C)/C=C/C=C(C)/C=C/C=C(C)/C=C/CC(C)(C)O
- H(+) (MNXM1; mnx:PROTON), H, charge 1, SMILES [H+]
- Reduced-ferredoxins (MNXM681091; seedM:cpd28082), Fe2S2*8, charge 5, SMILES [*][*][Fe+2]1([*][*])S[Fe+3]([*][*])([*][*])S1
- O2 (MNXM735438; chebi:15379), O2, charge 0, SMILES O=O
- demethylspheroidenone (MNXM17205; metacycM:CPD-11465), C40H56O2, charge 0, SMILES CC(C)=CCC/C(C)=C/CC/C(C)=C/C=C/C(C)=C/C=C/C=C(C)/C=C/C=C(C)/C=C/C=C(C)/C=C/C(=O)C(C)(C)O
- Oxidized-ferredoxins (MNXM588581; seedM:cpd27757), Fe2S2*8, charge 6, SMILES [*][*][Fe+3]1([*][*])S[Fe+3]([*][*])([*][*])S1
- H2O (WATER; mnx:WATER), H2O, charge 0, SMILES [H]O[H]

The same reaction in each source database:
- ModelSEED rxn43936: 2 O2 + 4 H+ + Demethylspheroidene + 4 Reduced-ferredoxins = 3 H2O + demethylspheroidenone + 4 Oxidized-ferredoxins
